Caption: Summary of IPA pathway analysis and representative network in the NAc of ENT1–/– mice. A. Significantly changed network by both genotype and acamprosate treatment B. Significantly changed network by acamprosate treatment only. C. Significantly changed network by acamprosate treatment with genotype. Blue circle represents RhoA cluster, while red circle indicates RTN4 network. Orange color indicates up-regulated protein, while green color indicates down-regulated proteins with statistical significance. Grey indicates protein was detected but did not show statistical significance. A color gradient indicates an identified protein complex consisting of significantly altered proteins and proteins that did not show statistical significance. (*p < 0.05 by t-test for mean protein expression change measured by label-free proteomics). . 50 accumbal proteins altered by both ENT1 genotype and acamprosate treatment.
Paper: Pharmacoproteomics Profile in Response to Acamprosate Treatment of an Alcoholism Animal Model. Caroline E. Germany, et al. Proteomics. 2018 Apr;18(7):e1700417-e1700417. PMC6287941, F5
Pathway figure: Summary of IPA pathway analysis and representative network in the NAc of ENT1–/– mice
